Organism: Homo sapiens

Complexes listed under this subunit:
- Neurofilament L/M: NEFL, [this subunit] [SIGNOR]

Subunit: NEFM